NFYB (Homo sapiens): relations recorded in Comparative Toxicogenomics Database
Pathway Commons computed the links between genes from records about chemicals. Many just mean that two genes share a chemical or a treatment in the cited papers.

NFYB changes the state of E2F3 [PMID 26921499]; RRM2 [PMID 26921499].
NFYB controls expression of RRM2 [PMID 26921499].
NFYB has its expression controlled by INS [PMID 28628672]; NOG [PMID 27188386].
NFYB has its state changed by AQP7 [PMID 11972053, 32406909]; AQP9 [PMID 11972053, 19341753, 32406909]; AS3MT [PMID 28537708, 32406909]; CTSL [PMID 23968587, 32406909]; CYP2A6 [PMID 11376561, 18212800, 27129209]; GSTO1 [PMID 16930657, 32406909]; IFNA1 [PMID 16568373, 27129209]; IFNA13 [PMID 16568373, 27129209]; IFNG [PMID 16568373, 27129209]; PNP [PMID 12928150, 19248796, 32406909]; SLCO1B1 [PMID 16479312, 32406909]; TNFSF10 [PMID 11750847, 27129209]; TP53 [PMID 27129209].
NFYB is affected by (-)-epigallocatechin 3-gallate [PMID 22079256]; 2-naphthylamine [PMID 18247414]; 3-isobutyl-1-methyl-7H-xanthine [PMID 28628672]; 5-fluorouracil [PMID 27129209]; Manganese [PMID 17175027]; N(alpha)-methyl-L-tryptophan [PMID 31054353]; N-methyl-N'-nitro-N-nitrosoguanidine [PMID 26921499]; Nicotine [PMID 18247414]; aflatoxin M1 [PMID 30928695]; all-trans-retinoic acid [PMID 15498508, 21934132, 33167477]; aristolochic acid A [PMID 33212167]; arsenite(3-) [PMID 32406909]; benzo[a]pyrene [PMID 18247414, 27901495]; bisphenol A [PMID 28628672, 29275510, 34947998]; cisplatin [PMID 27392435]; cobalt dichloride [PMID 19376846]; cocaine [PMID 18000554]; copper(II) sulfate [PMID 19549813]; cyclosporin A [PMID 20106945, 25562108, 27989131]; dexamethasone [PMID 28628672]; dicrotophos [PMID 28302478]; dorsomorphin [PMID 27188386]; geraniol [PMID 27683099]; indometacin [PMID 28628672]; manganese(II) chloride [PMID 17175027].
NFYB is affected by methylmercury chloride [PMID 28001369]; methylparaben [PMID 31745603]; paracetamol [PMID 21420995, 33387578]; paraquat [PMID 35182771]; phenobarbital [PMID 19159669, 23091169]; phenylmercury acetate [PMID 26272509, 27188386]; potassium chromate [PMID 22079256]; rotenone [PMID 33512557]; sunitinib [PMID 31533062]; tamibarotene [PMID 15498508]; tert-butyl hydroperoxide [PMID 15336504]; thimerosal [PMID 27188386]; trichostatin A [PMID 26272509, 27188386]; valproic acid [PMID 20421339, 23179753, 24935251, 25979313, 26272509, 27188386 and 1 more].
NFYB is in a complex with G3BP1; RRM2; UBE2C.